Pathway figure: Metabolic pathway of l-phenylalanine in tea leaves
Paper: Effects of Long-Term Nitrogen Fertilization on the Formation of Metabolites Related to Tea Quality in Subtropical China. Yuzhen Chen, et al. Metabolites. 2021 Mar;11(3):146. PMC8000315, F4

Caption: The metabolic pathway of l-phenylalanine in tea leaves. l-Phe: l-phenylalanine; VPBs: volatile phenylpropanoids/benzenoids; BAld: benzaldehyde; BA: benzyl alcohol; CA: trans-cinnamic acid; PPA: phenylpyruvic acid; PAA: phenyllactic acid; PAld: phenylacetaldehyde; 2PE: 2-phenylethanol; EGCG: epigallocatechin gallate; ECG: epicatechin gallate; GC: gallocatechin; C: catechin; PAL: phenylalanine lyase; AAAT: aromatic amino acid aminotransferase.
